# IL4R
Type: protein
Organism: Homo sapiens
Identifier: P24394
Protein name: Interleukin-4 receptor subunit alpha

Targets:
1. IL4R up-regulates JAK1 (indirect). PMID 7538655
2. IL4R up-regulates JAK3 (indirect). PMID 7538655
3. IL4R up-regulates the activity of Proliferation (phenotype) (indirect). PMID 23582327
4. IL4R up-regulates STAT5A. PMID 20824124
5. IL4R up-regulates IL2RG by binding. PMID 8266078, PMID 12704343
6. IL4R up-regulates JAK1 by binding. PMID 12704343
7. IL4R up-regulates IRS1 by phosphorylation. PMID 12704343
8. IL4R up-regulates IRS2 by phosphorylation. PMID 12704343
9. IL4R up-regulates the activity of JAK1 by phosphorylation. PMID 23124025
10. IL4R up-regulates the activity of JAK2 by phosphorylation. PMID 18852293